3-Alpha-L-Fucosyl-NAc-Glycoprotein (cpd21998) in ModelSEED biochemistry

formula C17H28N2O11R3, charge 1; SMILES *[NH2+][C@H](C(*)=O)C(*)O[C@@H]1O[C@H](CO)[C@@H](O)[C@H](O[C@H]2O[C@@H](C)[C@@H](O)[C@@H](O)[C@@H]2O)[C@H]1NC(C)=O

Synonyms: a 3-alpha-L-fucosyl-N-acetylglucosaminyl-[protein]

MetaCyc 3-Alpha-L-Fucosyl-NAc-Glycoprotein

Consumed in:
- H2O + 3-Alpha-L-Fucosyl-NAc-Glycoprotein <=> L-Fucose + N-acetyl-a-D-glucosaminyl-glycoproteins (rxn17900, EC 3.2.1.111)
- H2O + 3-Alpha-L-Fucosyl-NAc-Glycoprotein <=> L-Fucose + D-Gal-NAc--Glycoproteins (rxn59047)